OptFlux repository model iTZ479: Pyrimidine Metabolism
Organism: Thermotoga maritima MSB8
32 reactions and 14 genes.

reaction | equation | compartment | EC | gene rule | PMID
CYTK1: cytidylate kinase (CMP) | ATP + CMP <-> ADP + CDP | cytoplasm | 2.7.4.14, 2.7.4.25 | TM_1443 | -
NDPK2: nucleoside-diphosphate kinase (ATP:UDP) | ATP + UDP <-> ADP + UTP | cytoplasm | 2.7.4.6 | - | -
CTPS2: CTP synthase (glutamine) | ATP + L-Glutamine + H2O + UTP -> ADP + CTP + L-Glutamate + 2 H+ + Phosphate | cytoplasm | 6.3.4.2 | TM_0803 | -
NTPP4: Nucleoside triphosphate pyrophosphorylase (ctp) | CTP + H2O -> CMP + H+ + Diphosphate | cytoplasm | 3.6.1.65, 3.6.1.8, 3.6.1.9 | TM_0913 | -
RNTR3: ribonucleoside-triphosphate reductase (CTP) | CTP + Reduced thioredoxin -> dCTP + H2O + Oxidized thioredoxin | cytoplasm | 1.17.4.2 | TM_0385 | -
NDPK7: nucleoside-diphosphate kinase (ATP:dCDP) | ATP + dCDP <-> ADP + dCTP | cytoplasm | 2.7.4.6 | - | -
NTPP3: Nucleoside triphosphate pyrophosphorylase (dctp) | dCTP + H2O -> dCMP + H+ + Diphosphate | cytoplasm | 3.6.1.12, 3.6.1.65, 3.6.1.9 | TM_0913 | -
CYTK2: cytidylate kinase (dCMP) | ATP + dCMP <-> ADP + dCDP | cytoplasm | 2.7.4.13, 2.7.4.14, 2.7.4.25 | TM_1443 | -
DCMPDA: dCMP deaminase | dCMP + H+ + H2O <-> dUMP + Ammonium | cytoplasm | 3.5.4.12 | TM_0404 | -
NTD1: 5'-nucleotidase (dUMP) | dUMP + H2O -> Deoxyuridine + Phosphate | cytoplasm | 3.1.3.5, 3.1.3.89 | TM_1662 | -
DURIK1: deoxyuridine kinase (ATP:Deoxyuridine) | ATP + Deoxyuridine -> ADP + dUMP + H+ | cytoplasm | 2.7.1.145, 2.7.1.21 | TM_0401 | -
TMDS3: thymidylate synthase (FAD dependent) | dUMP + H+ + 5,10-Methylenetetrahydrofolate + NADPH -> dTMP + NADP+ + 5,6,7,8-Tetrahydrofolate | cytoplasm | 2.1.1.148 | TM_0449 | -
DTMPK: dTMP kinase | ATP + dTMP <-> ADP + dTDP | cytoplasm | 2.7.4.12, 2.7.4.13, 2.7.4.9 | TM_1099 | -
NDPK4: nucleoside-diphosphate kinase (ATP:dTDP) | ATP + dTDP <-> ADP + dTTP | cytoplasm | 2.7.4.6 | - | -
NTPP7: Nucleoside triphosphate pyrophosphorylase (dttp) | dTTP + H2O -> dTMP + H+ + Diphosphate | cytoplasm | 3.6.1.19, 3.6.1.9 | TM_0913 | -
NTD5: 5'-nucleotidase (dTMP) | dTMP + H2O -> Phosphate + Thymidine | cytoplasm | 3.1.3.35, 3.1.3.5, 3.1.3.89 | TM_1662 | -
TMDK1: thymidine kinase (ATP:thymidine) | ATP + Thymidine -> ADP + dTMP + H+ | cytoplasm | 2.7.1.145, 2.7.1.21 | TM_0401 | -
TMDPP: thymidine phosphorylase | Phosphate + Thymidine <-> 2-Deoxy-D-ribose 1-phosphate + Thymine | cytoplasm | 2.4.2.2, 2.4.2.4 | TM_1653 | -
URIDK2r: uridylate kinase (dUMP) | ATP + dUMP <-> ADP + dUDP | cytoplasm | 2.7.4.13, 2.7.4.4, 2.7.4.9 | TM_1443 | -
NTD3: 5'-nucleotidase (dCMP) | dCMP + H2O -> Deoxycytidine + Phosphate | cytoplasm | 3.1.3.5, 3.1.3.89 | TM_1662 | -
DCYTD: deoxycytidine deaminase | Deoxycytidine + H+ + H2O -> Deoxyuridine + Ammonium | cytoplasm | 3.5.4.5 | TM_0846 | -
NTPP8: Nucleoside triphosphate pyrophosphorylase (utp) | H2O + UTP -> H+ + Diphosphate + UMP | cytoplasm | 3.6.1.8, 3.6.1.9 | TM_0913 | -
NTD2: 5'-nucleotidase (UMP) | H2O + UMP -> Phosphate + Uridine | cytoplasm | 3.1.3.5 | TM_1662 or TM_1878 | -
URIK1: uridine kinase (ATP:Uridine) | ATP + Uridine -> ADP + H+ + UMP | cytoplasm | 2.7.1.213, 2.7.1.48 | TM_0751 | -
URIK2: uridine kinase (GTP:Uridine) | GTP + Uridine -> GDP + H+ + UMP | cytoplasm | 2.7.1.48 | TM_0751 | -
RNTR4: ribonucleoside-triphosphate reductase (UTP) | Reduced thioredoxin + UTP -> dUTP + H2O + Oxidized thioredoxin | cytoplasm | 1.17.4.2 | TM_0385 | -
DUTPDP: dUTP diphosphatase | dUTP + H2O -> dUMP + H+ + Diphosphate | cytoplasm | 3.6.1.-, 3.6.1.23, 3.6.1.9 | TM_0913 | -
NTD4: 5'-nucleotidase (CMP) | CMP + H2O -> Cytidine + Phosphate | cytoplasm | 3.1.3.5, 3.1.3.91 | TM_1662 or TM_1878 | -
CYTD: cytidine deaminase | Cytidine + H+ + H2O -> Ammonium + Uridine | cytoplasm | 3.5.4.5 | TM_0846 | -
CYTDK2: cytidine kinase (GTP) | Cytidine + GTP -> CMP + GDP + H+ | cytoplasm | 2.7.1.213, 2.7.1.48 | TM_0751 | -
PYNP1: pyrimidine-nucleoside phosphorylase (cytosine) | Cytosine + alpha-D-Ribose 1-phosphate -> Cytidine + Phosphate | cytoplasm | 2.4.2.2 | TM_1653 | -
UPPRT: uracil phosphoribosyltransferase | 5-Phospho-alpha-D-ribose 1-diphosphate + Uracil -> Diphosphate + UMP | cytoplasm | 2.4.2.9 | TM_0721 | -